Pathway figure: Increase of intracellular calcium activates neural nitric oxide synthase (nNOS), causing increased NO levels
Paper: Targeting Inflammatory-Mitochondrial Response in Major Depression: Current Evidence and Further Challenges. Ana Paula Vargas Visentin, et al. Oxid Med Cell Longev. 2020;2020:2972968. PMC7178465, F3
Possible Homo sapiens genes, matched automatically to the figure's text: NDUFA9, CAT, SIRT3, KMO
Possible Mus musculus genes, matched automatically to the figure's text: Ndufa9, Cat, Sirt3, Kmo

Caption: The increase of intracellular calcium activates neural nitric oxide synthase (nNOS), causing increased NO levels. This will decrease SIRT3, which acts as a key to control mitochondrial dysfunction. As SIRT3 activity decreases, mitochondrial permeability transition pores (mPTPs) open, which release cytochrome C, causing a decrease in ATP levels and inducing apoptosis. NO can also bind to ROS from the kynurenine pathway, generating peroxynitrite (ONOO), a highly unstable free radical. Reduction of SIRT3 deacetylates complex I NADH dehydrogenase, specifically in the NDUFA9 subunit, which interacts with two other ATP synthase subunits (F0 and F1). When SIRT3 is reduced, PDH activation is inadequate for the citric acid cycle, resulting in low levels of NADH and reduced activity of complex I. In addition, SIRT3 promotes deacetylation of MnSOD, an antioxidant enzyme that scavenges superoxide anion produced over the pathway. Another impaired antioxidant enzyme is GSH, because during the inflammatory process, the enzyme KMO, an enzyme dependent on NADPH, is activated, thus reducing the availability of this coenzyme for antioxidant defense systems. In parallel, TNF-α phosphorylates tyrosine 304 in subunit I of cytochrome C oxidase in complex IV, leading to further mitochondrial damage.
